Organism: Homo sapiens
Source: DisGeNet, disease

Members (11):
1. AR, CDH1, CDKN1B, DNMT1, ESR1, ESR2, GSTP1, MT2A, PIM1, PTEN, TOP2B

Category: Prostatic Intraepithelial Neoplasias